Pathway figure: Schematic diagram demonstrates the reciprocal feedback between Schwann cells and HNSCC cells
Paper: LIS1 mediated Schwann cell reprogramming enhances perineural invasion by activating the serine/NMDAR/AKT signaling pathway in head and neck squamous carcinoma. Jing Liu, et al. Cancer Cell Int. 2026;26(NA). PMC13059471, F9
Automatic matches of the figure's words to Homo sapiens gene names (unchecked): GDNF, NGF, PHGDH, PSAT1, PSPH, BDNF, MMP9, MMP2

Caption: The schematic diagram demonstrates the reciprocal feedback between Schwann cells and HNSCC cells. In HNSCC, the expression of LIS1 enhances the synthesis and metabolism of serine. Within the tumor microenvironment, the release of serine interacts with NMDAR on Schwann cells, which subsequently regulates the AKT signaling pathway. This activation of Schwann cells significantly facilitates tumor neural invasion. Our findings underscore the importance of the LIS1/serine/NMDAR/AKT feedback loop as a crucial mechanism in regulating PNI. This insight presents the potential for identifying new biomarkers and therapeutic targets for HNSCC
